Relations of Homo sapiens ERVV-2 in Comparative Toxicogenomics Database, through Pathway Commons

ERVV-2 is affected by Lactic Acid [PMID 30851411]; ethylparaben [PMID 37690743]; triclosan [PMID 30510588].